Pathway figure: Transcriptome Analysis of CD4+ T Cells in Coeliac Disease Reveals Imprint of BACH2 and IFNG Regulation
Paper: Transcriptome Analysis of CD4+ T Cells in Coeliac Disease Reveals Imprint of BACH2 and IFNγ Regulation. Emma M. Quinn, et al. PLoS One. 2015;10(10):e0140049. PMC4596691, F4
Possible Homo sapiens genes, matched automatically to the figure's text: TNF, TGFB1, VEGFB, VEGFA, CSF2RA, CXCL1, CXCL2, ACVR2A, CCL20, CXCL3, LIFR, CCR9, INHBA, CXCR2, INHBB, PPBP, KDR, INHBC, CCL22, FLT4, CCL19, HGF, CCR7, EGF, KITLG, FLT3, EGFR, IL2RB, CSF1R, NGFR, CXCR3, CNTF, KIT, BMPR2, BMPR1A, CNTFR, CLCF1, CXCR4, BMP2, LTBR, LTB, IFNA1, IFNB1, CTF1, BMP7, IL2RG, FASLG, FAS, CSF3R, CD27, LEP, LEPR, TNFSF9, CCR3, TSLP, IL20, IL25, XCR1, IL24, CCR10, EPOR, EPO, EDA, EDAR, GH1, GHR, GH2, NOA1, PRL, PRLR, IL23A, RELT, THPO, MPL, IL26

Caption: Pathway analysis of genes differentially expressed in the anti-CD3/CD28 stimulated dataset found the Cytokine-cytokine receptor pathway to be most significantly enriched. The direction of fold change in coeliac over controls for the genes involved is indicated in red (up-regulated) or green (down-regulated).
